Transport in an organism that the file does not name
Subsystem of OptFlux repository model iCyp752, a genome-scale metabolic model of an organism that the file does not name. It holds 119 reactions and 87 genes.
The model file names no subsystems; reactions are grouped by the subsystem or pathway that their identifiers have in BiGG, VMH, KEGG or MetaCyc, so a group may be only a fragment of its pathway.

1. ATP Synthase, EC 3.6.3.14
   3 ADP [cytosol] + 3 Phosphate [cytosol] + 14 H+ [thylakoid Lumen] → 3 H2O [cytosol] + 11 H+ [cytosol] + 3 ATP [cytosol]
   Genes: (PCC8801_3217) and (PCC8801_3222) and (PCC8801_3223) and (PCC8801_3224) and (PCC8801_3225) and (PCC8801_3226) and (PCC8801_2715) and (PCC8801_2716) and (PCC8801_2717) and (PCC8801_2718) and (PCC8801_2719) and (PCC8801_2721) and (PCC8801_3656) and (PCC8801_2720) and (PCC8801_3657) and (PCC8801_3221)

2. ATP synthase (four protons for one ATP) (periplasm), EC 3.6.3.14
   3 ADP [cytosol] + 3 Phosphate [cytosol] + 14 H+ [periplasm] → 3 H2O [cytosol] + 11 H+ [cytosol] + 3 ATP [cytosol]
   Genes: (PCC8801_3217) and (PCC8801_3222) and (PCC8801_3223) and (PCC8801_3224) and (PCC8801_3225) and (PCC8801_3226) and (PCC8801_2715) and (PCC8801_2716) and (PCC8801_2717) and (PCC8801_2718) and (PCC8801_2719) and (PCC8801_2721) and (PCC8801_3656) and (PCC8801_2720) and (PCC8801_3657) and (PCC8801_3221)

3. dihydoorotic acid dehydrogenase (plastoquinone9), EC 1.3.3.1
   Plastoquinone A [thylakoid Lumen] + S-Dihydroorotate [cytosol] → Plastoquinol-9 [thylakoid Lumen] + Orotate [cytosol]
   Genes: PCC8801_0190 or PCC8801_1870

4. potassium transport via ABC system, EC 3.6.3.12
   H2O [cytosol] + ATP [cytosol] + K+ [periplasm] → H+ [cytosol] + ADP [cytosol] + Phosphate [cytosol] + K+ [cytosol]
   Genes: PCC8801_1933 and PCC8801_1929 and PCC8801_1930

5. potassium irreversible transport via proton symporter
   H+ [periplasm] + K+ [periplasm] → H+ [cytosol] + K+ [cytosol]
   Genes: PCC8801_4052

6. potassium transport via voltage-gated ion channel
   K+ [periplasm] ⇌ K+ [cytosol]
   Genes: PCC8801_4414

7. L-alanine transport via proton symport
   H+ [periplasm] + L-Alanine [periplasm] ⇌ L-Alanine [cytosol] + H+ [cytosol]
   Genes: PCC8801_2763

8. calcium transport via proton antiporter, EC 2.A.19.-.-
   H+ [periplasm] + Ca2+ [cytosol] → H+ [cytosol] + Ca2+ [periplasm]
   Genes: PCC8801_2549

9. calcium (Ca+2) transport via diffusion (extracellular to periplasm)
   Ca2+ [extracellular] ⇌ Ca2+ [periplasm]

10. potassium transport out via proton antiport
   H+ [periplasm] + K+ [cytosol] → H+ [cytosol] + K+ [periplasm]
   Genes: PCC8801_2938

11. magnesium transport via permease (no H+)
   Mg [cytosol] ⇌ Mg [periplasm]
   Genes: PCC8801_0648

12. magnesium (Mg+2) transport via diffusion (extracellular to periplasm), EC 1.A.35.-.-
   Mg [extracellular] ⇌ Mg [periplasm]

13. Proton sodium antiport
   H+ [periplasm] + Na+ [cytosol] → H+ [cytosol] + Na+ [periplasm]
   Genes: PCC8801_3451 or PCC8801_3229 or PCC8801_0593 or PCC8801_1707

14. calcium efflux  via ABC system, EC 3.6.3.-, 3.6.3.8, 7.2.2.h
   H2O [cytosol] + ATP [cytosol] + Ca2+ [cytosol] → H+ [cytosol] + ADP [cytosol] + Phosphate [cytosol] + Ca2+ [periplasm]
   Genes: PCC8801_3697

15. phosphate transport via ABC system (uptake, periplasm), EC 3.6.3.27, 3.A.1.7.-, 7.3.2.1
   H2O [cytosol] + ATP [cytosol] + Phosphate [periplasm] → H+ [cytosol] + ADP [cytosol] + 2 Phosphate [cytosol]
   Genes: (PCC8801_1022 and PCC8801_1023 and PCC8801_1024 and PCC8801_1021) or (PCC8801_3293 and PCC8801_3294 and PCC8801_3292 and PCC8801_3296)

16. Copper transport via ABC system
   H2O [cytosol] + ATP [cytosol] + Cu2+ [cytosol] → H+ [cytosol] + ADP [cytosol] + Phosphate [cytosol] + Cu2+ [periplasm]
   Genes: PCC8801_3619 or PCC8801_1553

17. copper (Cu+2) transport via diffusion (extracellular to periplasm)
   Cu2+ [extracellular] ⇌ Cu2+ [periplasm]

18. fatty-acid-CoA ligase (decanoate transport via vectoral Co-A coupling), EC 6.2.1.3
   ATP [cytosol] + CoA [cytosol] + H+ [periplasm] + Decanoate [periplasm] ⇌ PPi [cytosol] + AMP [cytosol] + Decanoyl-CoA [cytosol]
   Genes: PCC8801_0332 or PCC8801_1839 or PCC8801_2136 or PCC8801_3024 or PCC8801_3027 or PCC8801_3029 or PCC8801_3031 or PCC8801_3683 or PCC8801_3685 or PCC8801_3686 or PCC8801_3687 or PCC8801_4037

19. fatty-acid-CoA ligase (dodecanoate transport via vectoral Co-A coupling), EC 6.2.1.3
   ATP [cytosol] + CoA [cytosol] + H+ [periplasm] + ddca [periplasm] ⇌ PPi [cytosol] + AMP [cytosol] + Lauroyl-CoA [cytosol]
   Genes: PCC8801_0332 or PCC8801_1839 or PCC8801_2136 or PCC8801_3024 or PCC8801_3027 or PCC8801_3029 or PCC8801_3031 or PCC8801_3683 or PCC8801_3685 or PCC8801_3686 or PCC8801_3687 or PCC8801_4037

20. fatty-acid-CoA ligase (tetradecanoate transport via vectoral Co-A coupling), EC 6.2.1.3
   ATP [cytosol] + CoA [cytosol] + H+ [periplasm] + Myristic acid [periplasm] ⇌ PPi [cytosol] + AMP [cytosol] + Myristoyl-CoA [cytosol]
   Genes: PCC8801_0332 or PCC8801_1839 or PCC8801_2136 or PCC8801_3024 or PCC8801_3027 or PCC8801_3029 or PCC8801_3031 or PCC8801_3683 or PCC8801_3685 or PCC8801_3686 or PCC8801_3687 or PCC8801_4037

21. fatty-acid-CoA ligase (tetradecenoate transport via vectoral Co-A coupling), EC 6.2.1.3
   ATP [cytosol] + CoA [cytosol] + H+ [periplasm] + tetradecenoate [periplasm] ⇌ PPi [cytosol] + AMP [cytosol] + Tetradecenoyl-CoA [cytosol]
   Genes: PCC8801_0332 or PCC8801_1839 or PCC8801_2136 or PCC8801_3024 or PCC8801_3027 or PCC8801_3029 or PCC8801_3031 or PCC8801_3683 or PCC8801_3685 or PCC8801_3686 or PCC8801_3687 or PCC8801_4037

22. fatty-acid-CoA ligase (hexadecanoate transport via vectoral Co-A coupling), EC 6.2.1.3
   ATP [cytosol] + CoA [cytosol] + H+ [periplasm] + Palmitate [periplasm] ⇌ PPi [cytosol] + AMP [cytosol] + Palmitoyl-CoA [cytosol]
   Genes: PCC8801_0332 or PCC8801_1839 or PCC8801_2136 or PCC8801_3024 or PCC8801_3027 or PCC8801_3029 or PCC8801_3031 or PCC8801_3683 or PCC8801_3685 or PCC8801_3686 or PCC8801_3687 or PCC8801_4037

23. fatty-acid-CoA ligase (hexadecenoate transport via vectoral Co-A coupling), EC 6.2.1.3
   ATP [cytosol] + CoA [cytosol] + H+ [periplasm] + hexadecenoate [periplasm] ⇌ PPi [cytosol] + AMP [cytosol] + Hexadecenoyl-CoA [cytosol]
   Genes: PCC8801_0332 or PCC8801_1839 or PCC8801_2136 or PCC8801_3024 or PCC8801_3027 or PCC8801_3029 or PCC8801_3031 or PCC8801_3683 or PCC8801_3685 or PCC8801_3686 or PCC8801_3687 or PCC8801_4037

24. fatty-acid-CoA ligase (octadecanoate transport via vectoral Co-A coupling), EC 6.2.1.3
   ATP [cytosol] + CoA [cytosol] + H+ [periplasm] + ocdca [periplasm] ⇌ PPi [cytosol] + AMP [cytosol] + strcoa [cytosol]
   Genes: PCC8801_0332 or PCC8801_1839 or PCC8801_2136 or PCC8801_3024 or PCC8801_3027 or PCC8801_3029 or PCC8801_3031 or PCC8801_3683 or PCC8801_3685 or PCC8801_3686 or PCC8801_3687 or PCC8801_4037

25. fatty-acid-CoA ligase (octadecenoate transport via vectoral Co-A coupling), EC 6.2.1.3
   ATP [cytosol] + CoA [cytosol] + H+ [periplasm] + octadecenoate [periplasm] ⇌ PPi [cytosol] + AMP [cytosol] + Octadecenoyl-CoA [cytosol]
   Genes: PCC8801_0332 or PCC8801_1839 or PCC8801_2136 or PCC8801_3024 or PCC8801_3027 or PCC8801_3029 or PCC8801_3031 or PCC8801_3683 or PCC8801_3685 or PCC8801_3686 or PCC8801_3687 or PCC8801_4037

26. fatty-acid-CoA ligase (hexanoate transport via vectoral Co-A coupling), EC 6.2.1.3
   ATP [cytosol] + CoA [cytosol] + H+ [periplasm] + Hexanoate [periplasm] ⇌ PPi [cytosol] + AMP [cytosol] + Hexanoyl-CoA [cytosol]
   Genes: PCC8801_0332 or PCC8801_1839 or PCC8801_2136 or PCC8801_3024 or PCC8801_3027 or PCC8801_3029 or PCC8801_3031 or PCC8801_3683 or PCC8801_3685 or PCC8801_3686 or PCC8801_3687 or PCC8801_4037

27. fatty-acid-CoA ligase (octanoate transport via vectoral Co-A coupling), EC 6.2.1.3
   ATP [cytosol] + CoA [cytosol] + H+ [periplasm] + octanoate [periplasm] ⇌ PPi [cytosol] + AMP [cytosol] + Octanoyl-CoA [cytosol]
   Genes: PCC8801_0332 or PCC8801_1839 or PCC8801_2136 or PCC8801_3024 or PCC8801_3027 or PCC8801_3029 or PCC8801_3031 or PCC8801_3683 or PCC8801_3685 or PCC8801_3686 or PCC8801_3687 or PCC8801_4037

28. proton-translocating ATPase, EC 3.6.3.6
   H2O [cytosol] + ATP [cytosol] → ADP [cytosol] + Phosphate [cytosol] + H+ [periplasm]

29. Photon transport ext
   Photosystem 1 photon [extracellular] ⇌ Photosystem 1 photon [periplasm]

30. Photon transport pp
   Photosystem 1 photon [periplasm] ⇌ Photosystem 1 photon [cytosol]

31. Photon transport ext
   Photosystem 2 photon [extracellular] ⇌ Photosystem 2 photon [periplasm]

32. Photon transport pp
   Photosystem 2 photon [periplasm] ⇌ Photosystem 2 photon [cytosol]

33. Oxygen transport ltr
   O2 [cytosol] ⇌ O2 [thylakoid Lumen]

34. Water transport ltr
   H2O [cytosol] ⇌ H2O [thylakoid Lumen]

35. CO transport via diffusion (extracellular to periplasm)
   CO [extracellular] ⇌ CO [periplasm]

36. CO transport via diffusion
   CO [periplasm] ⇌ CO [cytosol]

37. D-Glutamate transport via diffusion (extracellular to periplasm)
   D-Glutamate [extracellular] ⇌ D-Glutamate [periplasm]

38. N-acetyl-D-mannosamine transport via diffusion (extracellular to periplasm)
   N-Acetyl-D-mannosamine [extracellular] ⇌ N-Acetyl-D-mannosamine [periplasm]

39. N-acetyl-D-mannosamine proton symport
   H+ [periplasm] + N-Acetyl-D-mannosamine [periplasm] → H+ [cytosol] + N-Acetyl-D-mannosamine [cytosol]

40. L-arginine transport via diffusion (extracellular to periplasm)
   L-Arginine [extracellular] ⇌ L-Arginine [periplasm]

41. Arginine transport via diffusion
   L-Arginine [periplasm] → L-Arginine [cytosol]

42. L-asparagine transport via diffusion (extracellular to periplasm)
   L-Asparagine [extracellular] ⇌ L-Asparagine [periplasm]

43. L-asparagine transport via proton symport
   H+ [periplasm] + L-Asparagine [periplasm] → H+ [cytosol] + L-Asparagine [cytosol]

44. CO2 transport via diffusion (extracellular to periplasm)
   CO2 [extracellular] ⇌ CO2 [periplasm]

45. cobalt (Co+2) transport via diffusion (extracellular to periplasm)
   Co2+ [extracellular] ⇌ Co2+ [periplasm]

46. Cobalt-ABC transport
   H2O [cytosol] + ATP [cytosol] + Co2+ [periplasm] → H+ [cytosol] + ADP [cytosol] + Phosphate [cytosol] + Co2+ [cytosol]
   Genes: PCC8801_2902 and PCC8801_1760 and PCC8801_0059

47. cobalt transport via permease (no H+)
   Co2+ [cytosol] ⇌ Co2+ [periplasm]
   Genes: PCC8801_1642 or PCC8801_0648

48. D-Alanine transport via diffusion (extracellular to periplasm)
   D-Alanine [extracellular] ⇌ D-Alanine [periplasm]

49. D-alanine transport via proton symport, EC 2.A.3.1.-
   H+ [periplasm] + D-Alanine [periplasm] ⇌ H+ [cytosol] + D-Alanine [cytosol]
   Genes: PCC8801_2763

50. D-lactate transport via diffusion (extracellular to periplasm)
   D-Lactate [extracellular] ⇌ D-Lactate [periplasm]

51. ethanol transport via diffusion (extracellular to periplasm)
   Ethanol [extracellular] ⇌ Ethanol [periplasm]

52. ethanol reversible transport
   Ethanol [periplasm] ⇌ Ethanol [cytosol]

53. iron (II) transport via diffusion (extracellular to periplasm)
   Fe2+ [extracellular] ⇌ Fe2+ [periplasm]

54. iron (II) transport via ABC system (periplasm)
   H2O [cytosol] + ATP [cytosol] + Fe2+ [periplasm] → H+ [cytosol] + ADP [cytosol] + Phosphate [cytosol] + Fe2+ [cytosol]
   Genes: PCC8801_1800

55. iron (III) transport via diffusion (extracellular to periplasm)
   fe3 [extracellular] ⇌ fe3 [periplasm]

56. Fe3+-ABC transport, EC 3.6.3.30, 7.2.2.e
   H2O [cytosol] + ATP [cytosol] + fe3 [periplasm] → H+ [cytosol] + ADP [cytosol] + Phosphate [cytosol] + fe3 [cytosol]
   Genes: PCC8801_1756 and PCC8801_1443 and PCC8801_2669

57. formate transport via diffusion (extracellular to periplasm)
   Formate [extracellular] ⇌ Formate [periplasm]

58. formate transport via diffusion
   Formate [periplasm] ⇌ Formate [cytosol]

59. D-galactose transport via diffusion (extracellular to periplasm)
   Galactose [extracellular] ⇌ Galactose [periplasm]

60. L-glutamine transport via diffusion (extracellular to periplasm)
   L-Glutamine [extracellular] ⇌ L-Glutamine [periplasm]

61. L-Glutamine-ABC transport, EC 3.6.3.21, 7.4.2.1
   H2O [cytosol] + ATP [cytosol] + L-Glutamine [periplasm] → H+ [cytosol] + ADP [cytosol] + Phosphate [cytosol] + L-Glutamine [cytosol]
   Genes: PCC8801_1138

62. L-glutamate transport via diffusion (extracellular to periplasm)
   L-Glutamate [extracellular] ⇌ L-Glutamate [periplasm]

63. glycolate transport via diffusion (extracellular to periplasm)
   Glycolate [extracellular] ⇌ Glycolate [periplasm]

64. Glycine transport via diffusion (extracellular to periplasm)
   Glycine [extracellular] ⇌ Glycine [periplasm]

65. glycine transport via proton symport, EC 2.A.3.1.-
   H+ [periplasm] + Glycine [periplasm] ⇌ H+ [cytosol] + Glycine [cytosol]
   Genes: PCC8801_2763

66. H2O transport via diffusion (extracellular to periplasm)
   H2O [extracellular] ⇌ H2O [periplasm]

67. h2s transport via diffusion (extracellular to periplasm)
   H2S [extracellular] ⇌ H2S [periplasm]

68. hydrogen transport via diffusion (extracellular to periplasm)
   H2 [extracellular] ⇌ H2 [periplasm]

69. hydrogen transport
   H2 [cytosol] ⇌ H2 [periplasm]

70. proton transport via diffusion (extracellular to periplasm)
   H+ [extracellular] → H+ [periplasm]

71. L-isoleucine transport via diffusion (extracellular to periplasm)
   L-Isoleucine [extracellular] ⇌ L-Isoleucine [periplasm]

72. L-Isoleucine-ABC transport, EC 3.6.3.22
   H2O [cytosol] + ATP [cytosol] + L-Isoleucine [periplasm] → H+ [cytosol] + ADP [cytosol] + Phosphate [cytosol] + L-Isoleucine [cytosol]
   Genes: PCC8801_3206 and PCC8801_1579 and PCC8801_0716 and PCC8801_0325 and PCC8801_3409

73. potassium transport via diffusion (extracellular to periplasm), EC 1.A.1.-.-
   K+ [extracellular] ⇌ K+ [periplasm]

74. L-leucine transport via diffusion (extracellular to periplasm)
   L-Leucine [extracellular] ⇌ L-Leucine [periplasm]

75. L-leucine transport via ABC system
   H2O [cytosol] + ATP [cytosol] + L-Leucine [periplasm] → H+ [cytosol] + ADP [cytosol] + Phosphate [cytosol] + L-Leucine [cytosol]
   Genes: PCC8801_3206 and PCC8801_1579 and PCC8801_0716 and PCC8801_0325 and PCC8801_3409

76. L-lactate transport via diffusion (extracellular to periplasm)
   L-Lactate [extracellular] ⇌ L-Lactate [periplasm]

77. D-methionine transport via diffusion (extracellular to periplasm)
   D-Methionine [extracellular] ⇌ D-Methionine [periplasm]

78. L-methionine transport via diffusion (extracellular to periplasm)
   L-Methionine [extracellular] ⇌ L-Methionine [periplasm]

79. Manganese (Mn+2) transport via diffusion (extracellular to periplasm)
   Mn2+ [extracellular] ⇌ Mn2+ [periplasm]

80. manganese transport via ABC system, EC 3.6.3.35
   H2O [cytosol] + ATP [cytosol] + Mn2+ [periplasm] → H+ [cytosol] + ADP [cytosol] + Phosphate [cytosol] + Mn2+ [cytosol]
   Genes: PCC8801_0774 and PCC8801_0776 and PCC8801_0773

81. molybdate transport via diffusion (extracellular to periplasm)
   Molybdate [extracellular] ⇌ Molybdate [periplasm]

82. sodium transport via diffusion (extracellular to periplasm)
   Na+ [extracellular] ⇌ Na+ [periplasm]

83. ammonia transport via diffusion (extracellular to periplasm)
   NH3 [extracellular] ⇌ NH3 [periplasm]

84. nickel transport via diffusion (extracellular to periplasm)
   Ni2+ [extracellular] ⇌ Ni2+ [periplasm]

85. nickel transport via ABC system, EC 3.6.3.24
   H2O [cytosol] + ATP [cytosol] + Ni2+ [periplasm] → H+ [cytosol] + ADP [cytosol] + Phosphate [cytosol] + Ni2+ [cytosol]
   Genes: PCC8801_2902 and PCC8801_1760 and PCC8801_0059

86. nitrite transport via diffusion (extracellular to periplasm)
   Nitrite [extracellular] ⇌ Nitrite [periplasm]

87. nitrate transport via diffusion (extracellular to periplasm)
   Nitrate [extracellular] ⇌ Nitrate [periplasm]

88. nitrate transport via proton symport
   H+ [periplasm] + Nitrate [periplasm] ⇌ H+ [cytosol] + Nitrate [cytosol]
   Genes: PCC8801_2467

89. oxygen transport via diffusion (extracellular to periplasm)
   O2 [extracellular] ⇌ O2 [periplasm]

90. phosphate transport via diffusion (extracellular to periplasm)
   Phosphate [extracellular] ⇌ Phosphate [periplasm]

91. L-proline transport via diffusion (extracellular to periplasm)
   L-Proline [extracellular] ⇌ L-Proline [periplasm]

92. sulfate transport via diffusion (extracellular to periplasm)
   Sulfate [extracellular] ⇌ Sulfate [periplasm]

93. sulfate transport via ABC system (periplasm), EC 3.6.3.25
   H2O [cytosol] + ATP [cytosol] + Sulfate [periplasm] → H+ [cytosol] + ADP [cytosol] + Phosphate [cytosol] + Sulfate [cytosol]
   Genes: PCC8801_2746 and PCC8801_2750 and PCC8801_2748 and PCC8801_2747

94. tungstate transport via diffusion (extracellular to periplasm)
   tungstate [extracellular] ⇌ tungstate [periplasm]

95. tungstate transporter
   H2O [cytosol] + ATP [cytosol] + tungstate [periplasm] ⇌ H+ [cytosol] + ADP [cytosol] + Phosphate [cytosol] + tungstate [cytosol]
   Genes: PCC8801_3636

96. L-valine transport via diffusion (extracellular to periplasm)
   L-Valine [extracellular] ⇌ L-Valine [periplasm]

97. L-valine transport via ABC system
   H2O [cytosol] + ATP [cytosol] + L-Valine [periplasm] → H+ [cytosol] + ADP [cytosol] + Phosphate [cytosol] + L-Valine [cytosol]
   Genes: PCC8801_3206 and PCC8801_1579 and PCC8801_0716 and PCC8801_0325 and PCC8801_3409

98. zinc (Zn+2) transport via diffusion (extracellular to periplasm)
   Zn2+ [extracellular] ⇌ Zn2+ [periplasm]

99. zinc transport in via ABC system, EC 3.A.1.15.-, 7.2.2.s
   H2O [cytosol] + ATP [cytosol] + Zn2+ [periplasm] → H+ [cytosol] + ADP [cytosol] + Phosphate [cytosol] + Zn2+ [cytosol]
   Genes: PCC8801_3888 and PCC8801_3890 and PCC8801_3889

100. Glucose transport via diffusion (extracellular to periplasm)
   D-Glucose [extracellular] → D-Glucose [periplasm]

101. Glucose transport via diffusion
   D-Glucose [periplasm] → D-Glucose [cytosol]

102. H2CO3 transport via diffusion (extracellular to periplasm)
   H2CO3 [extracellular] → H2CO3 [periplasm]

103. Bicarbonate transport system via ABC transporter
   H2O [cytosol] + ATP [cytosol] + H2CO3 [periplasm] → H+ [cytosol] + ADP [cytosol] + Phosphate [cytosol] + H2CO3 [cytosol]
   Genes: PCC8801_3519 and PCC8801_3520 and PCC8801_3521 and PCC8801_3518

104. Diffusion transport
   H2CO3 [cytosol] ⇌ H2CO3 [carboxysome]

105. bicarbonate transport (Na/HCO3 cotransport)
   H2CO3 [periplasm] + Na+ [periplasm] → H2CO3 [cytosol] + Na+ [cytosol]
   Genes: PCC8801_1249

106. Galactose transport via diffusion (extracellular to periplasm)
   Galactose [extracellular] → Galactose [periplasm]

107. D-Galactose ABC transport
   H2O [cytosol] + ATP [cytosol] + Galactose [periplasm] → H+ [cytosol] + ADP [cytosol] + Phosphate [cytosol] + Galactose [cytosol]
   Genes: PCC8801_2280

108. SAM transport via diffusion (extracellular to periplasm)
   S-Adenosyl-L-methionine [extracellular] → S-Adenosyl-L-methionine [periplasm]

109. S-adenosyl-L-methionine transport in via proton symport
   H+ [periplasm] + S-Adenosyl-L-methionine [periplasm] → H+ [cytosol] + S-Adenosyl-L-methionine [cytosol]
   Genes: PCC8801_1713

110. 2-Phosphoglycolate transport via diffusion (carboxysome)
   2-Phosphoglycolate [carboxysome] → 2-Phosphoglycolate [cytosol]

111. 3-Phosphoglycerate transport via diffusion (carboxysome)
   3-Phosphoglycerate [carboxysome] ⇌ 3-Phosphoglycerate [cytosol]

112. H+ transport via diffusion (carboxysome)
   H+ [cytosol] ⇌ H+ [carboxysome]

113. H2O transport via diffusion (carboxysome)
   H2O [cytosol] ⇌ H2O [carboxysome]

114. Diffusion transport
   O2 [cytosol] ⇌ O2 [carboxysome]

115. D-Ribulose 1,5-bisphosphate transport via diffusion (carboxysome)
   D-Ribulose 1,5-bisphosphate [cytosol] ⇌ D-Ribulose 1,5-bisphosphate [carboxysome]

116. nitrogen transport diffusion
   N2 [periplasm] ⇌ N2 [cytosol]

117. Aspartate-H+ symport
   H+ [periplasm] + L-Aspartate [periplasm] → L-Aspartate [cytosol] + H+ [cytosol]

118. H2O transport via diffusion (periplasm)
   H2O [periplasm] ⇌ H2O [cytosol]

119. CO2 transport via diffusion
   CO2 [periplasm] ⇌ CO2 [cytosol]